HSP90AA1
Organism: Homo sapiens
Identifier: P07900
Protein name: Heat shock protein HSP 90-alpha

Regulation collected from pathway and interaction resources:
- PTGES3 (Prostaglandin E synthase 3) activates HSP90AA1 [BioGRID, DIP, HINT, HPRD, IntAct, Lit-BM-17, SIGNOR, Wang; PMID 11812147, 16289154, 16403413, 16565516, 22806877, 9817749, 8114727, 10642522, 10811660, 14761955, 18172314, 18285346, 19740745, 22504172, 26151834, 33961781, 34380015, 34937936, 35271311, 12077419, 21988832, 25036637, 11413142, 11447118, 14987994, 15916966, 19875381, 19996313, 20039095, 20048054, 20159553, 20661446, 22315411, 22729780, 23022381, 26804907]
- STIP1 (Stress-induced-phosphoprotein 1) inhibits HSP90AA1 [BioGRID, HINT, HPRD, LMPID, Lit-BM-17, SIGNOR; PMID 10786835, 10642522, 11877417, 15782202, 18285346, 20704274, 21170051, 21235734, 21360678, 22504172, 24949977, 26496610, 33961781, 34937942, 35271311, 35760815, 10567422, 16531226, 11413142, 19875381, 19996313, 20159553, 22315411, 22729780, 24462205, 25036637, 26804907, 9452498, 27353360]
- CSNK2A1 (Casein kinase II subunit alpha) acts on HSP90AA1 [HINT, HPRD, HPRD-phos, PhosphoNetworks, PhosphoPoint, PhosphoSite, SIGNOR, iPTMnet, phosphoELM; PMID 22824801, 35271311, 36279628, 7794926, 17287340, 18088087, 18212344, 18452278, 18510355, 18669648, 18691976, 18707149, 18767875, 19413330, 19415658, 19651622, 20068231, 20166139, 20187088, 2492519, 15822905, 17081983, 89123325, 16807684, 19740745, 21419342]
- RAF1 (RAF proto-oncogene serine/threonine-protein kinase) acts on HSP90AA1 [BioGRID, HINT, HPRD, IntAct, Lit-BM-17, PhosphoPoint, SPIKE; PMID 16504566, 17409432, 8408024, 8962087, 15618521, 32707033, 37045861, 16093354, 25036637, 16330544, 17699868, 19011619, 20039095, 20159553, 22939624, 23118896, 24462205, 16189514]
- AHSA1 (Activator of 90 kDa heat shock protein ATPase homolog 1) activates HSP90AA1 [BioGRID, HINT, HPRD, IntAct, Lit-BM-17, SIGNOR, SPIKE; PMID 38937628, 12504007, 12604615, 20226818, 22504172, 27353360, 35271311, 19875381, 20159553, 22315411, 24462205, 25036637, 26693507, 26804907, 16696853, 17145710]
- ERBB2 (Receptor tyrosine-protein kinase erbB-2) acts on HSP90AA1 [BioGRID, HINT, HPRD, IntAct, Lit-BM-17, PhosphoPoint; PMID 11071886, 16144943, 18655187, 23995768, 24658140, 20558745, 25036637, 12006493, 17239458, 20159553, 21503962, 22315411, 22939624, 24189400, 26804907]
- EGFR (Epidermal growth factor receptor) acts on HSP90AA1 [BioGRID, HINT, IntAct, Lit-BM-17, PhosphoPoint; PMID 16024644, 12471035, 20029029, 24658140, 25402006, 31980649, 35512704, 12006493, 16849543, 23956138, 24189400]
- AKT1 (RAC-alpha serine/threonine-protein kinase) activates HSP90AA1 [BioGRID, Cui2007, HINT, HPRD, InnateDB, IntAct, NetPath, PhosphoPoint, SPIKE, Wang; PMID 25714412, 10995457, 22504172, 32707033, 19356729, 12586360, 15843522, 35512704, 16189514]
- CHUK (Inhibitor of nuclear factor kappa-B kinase subunit alpha) acts on HSP90AA1 [BioGRID, CancerCellMap, HINT, HPRD, InnateDB, IntAct, Macrophage, NetPath, PhosphoPoint, SPIKE, Wang; PMID 22384180, 11864612, 14743216, 16840786, 33961781, 16970925, 17072322, 17145710]
- CSNK2A2 (Casein kinase II subunit alpha') acts on HSP90AA1 [HINT, HPRD, PhosphoPoint, PhosphoSite, SPIKE, phosphoELM; PMID 35271311, 7794926, 15822905, 2492519, 89123325, 16189514]
- IKBKB (Inhibitor of nuclear factor kappa-B kinase subunit beta) acts on HSP90AA1 [HINT, HPRD, InnateDB, Macrophage, NetPath, PhosphoPoint, SPIKE, Wang; PMID 11864612, 14743216, 16840786, 16970925, 17072322, 17145710]
- SRC (Proto-oncogene tyrosine-protein kinase Src) acts on HSP90AA1 [BioGRID, DIP, HINT, HPRD, IntAct, PhosphoPoint, PhosphoSite, SPIKE, Wang; PMID 1310678, 16844778, 32707033, 23867252, 16189514]
- AIP (AH receptor-interacting protein) activates HSP90AA1 [Cui2007, HINT, HPRD, Wang; PMID 11013261, 21170051, 23300914, 19375531]
- DNAJC7 (DnaJ homolog subfamily C member 7) inhibits HSP90AA1 [HPRD, Lit-BM-17, Wang; PMID 15189447, 12853476, 19875381, 20661446]
- MAP3K14 (Mitogen-activated protein kinase kinase kinase 14) acts on HSP90AA1 [CancerCellMap, HINT, HPRD, IntAct, NetPath, PhosphoPoint, SPIKE, Wang; PMID 14743216, 30833792, 32707033, 17145710]
- PRKACA (cAMP-dependent protein kinase catalytic subunit alpha) acts on HSP90AA1 [HINT, HPRD, IntAct, PhosphoSite, SIGNOR, Wang, iPTMnet; PMID 31189917, 32814053, 19965370, 21919888]
- STAT3 (Signal transducer and activator of transcription 3) activates HSP90AA1 [BioGRID, HPRD, NetPath, SPIKE, Wang; PMID 12559950, 34987637, 16189514, 18266962]
- TBK1 (Serine/threonine-protein kinase TBK1) acts on HSP90AA1 [CancerCellMap, HINT, HPRD, InnateDB, NetPath, PhosphoPoint, SPIKE, Wang; PMID 14743216, 16394098, 20628368, 17145710]
- TOMM70 (Mitochondrial import receptor subunit TOM70) activates HSP90AA1 [BioGRID, HINT, HPRD, InnateDB, SIGNOR; PMID 33990585, 35643212, 20628368, 12526792]
- HDAC6 (Protein deacetylase HDAC6) activates HSP90AA1 [BioGRID, SPIKE; PMID 18591380, 19158084, 18266962]
- PPARA (Peroxisome proliferator-activated receptor alpha) activates HSP90AA1 [Cui2007, HINT, HPRD, Lit-BM-17, SPIKE, Wang; PMID 12482853, 12962497, 16189514]
- RIPK1 (Receptor-interacting serine/threonine-protein kinase 1) acts on HSP90AA1 [CancerCellMap, HPRD, NetPath, PhosphoPoint, SPIKE, Wang; PMID 10744744, 14743216, 17145710]
- CSNK1A1 (Casein kinase I isoform alpha) acts on HSP90AA1 [HINT, PhosphoSite; PMID 22824801, 32707033]
- EIF2AK1 (Eukaryotic translation initiation factor 2-alpha kinase 1) acts on HSP90AA1 [HINT, HPRD, PhosphoPoint; PMID 11036079, 32707033]
- GSK3B (Glycogen synthase kinase-3 beta) acts on HSP90AA1 [HINT, PhosphoSite; PMID 22824801, 30824926]
- IKBKE (Inhibitor of nuclear factor kappa-B kinase subunit epsilon) acts on HSP90AA1 [CancerCellMap, HPRD, NetPath, PhosphoPoint, SPIKE, Wang; PMID 14743216, 17145710]
- IRAK1 (Interleukin-1 receptor-associated kinase 1) acts on HSP90AA1 [HINT, HPRD, InnateDB, PhosphoPoint; PMID 15647277, 32707033]
- MAP3K1 (Mitogen-activated protein kinase kinase kinase 1) acts on HSP90AA1 [NetPath, PhosphoPoint, SPIKE, Wang; PMID 14743216, 17145710]
- MAP3K3 (Mitogen-activated protein kinase kinase kinase 3) acts on HSP90AA1 [CancerCellMap, HPRD, NetPath, PhosphoPoint, SPIKE, Wang; PMID 14743216, 17145710]
- MAP3K7 (Mitogen-activated protein kinase kinase kinase 7) acts on HSP90AA1 [IntAct, NetPath, PhosphoPoint, SPIKE, Wang; PMID 14743216, 17145710]
- NFKB1 (Nuclear factor NF-kappa-B p105 subunit) acts on HSP90AA1 [ACSN, SPIKE; PMID 17724475, 14743216]
- PDPK1 (3-phosphoinositide-dependent protein kinase 1) acts on HSP90AA1 [HPRD, PhosphoPoint, SPIKE, Wang; PMID 11779851, 16189514]
- PRKCG (Protein kinase C gamma type) inhibits HSP90AA1 [PhosphoSite, SIGNOR, iPTMnet; PMID 24117238, 26804907]
- PRKDC (DNA-dependent protein kinase catalytic subunit) acts on HSP90AA1 [HPRD, NetworKIN, PhosphoPoint, PhosphoSite, SIGNOR, dbPTM, iPTMnet, phosphoELM; PMID 2507541, 17570479]
- RIPK2 (Receptor-interacting serine/threonine-protein kinase 2) acts on HSP90AA1 [PhosphoPoint, SPIKE; PMID 14743216, 17145710]
- RIPK3 (Receptor-interacting serine/threonine-protein kinase 3) acts on HSP90AA1 [PhosphoPoint, SPIKE; PMID 14743216, 17145710]
- AKT2 (RAC-beta serine/threonine-protein kinase) acts on HSP90AA1 [HPRD, PhosphoPoint; PMID 11988487]
- ATM (Serine-protein kinase ATM) acts on HSP90AA1 [NetworKIN, PhosphoSite; PMID 17570479]
- ATR (Serine/threonine-protein kinase ATR) acts on HSP90AA1 [SPIKE; PMID 17478428]
- CEBPB (CCAAT/enhancer-binding protein beta) activates HSP90AA1 [SPIKE; PMID 18266962]
- CSNK1E (Casein kinase I isoform epsilon) acts on HSP90AA1 [NetworKIN, Wang; PMID 17570479]
- EIF2AK2 (Interferon-induced, double-stranded RNA-activated protein kinase) acts on HSP90AA1 [HPRD, PhosphoPoint; PMID 11447118]
- EIF2AK3 (Eukaryotic translation initiation factor 2-alpha kinase 3) acts on HSP90AA1 [HPRD, PhosphoPoint; PMID 12446770]
- ERN1 (Serine/threonine-protein kinase/endoribonuclease IRE1) acts on HSP90AA1 [HPRD, PhosphoPoint; PMID 12446770]
- FGR (Tyrosine-protein kinase Fgr) acts on HSP90AA1 [DIP, PhosphoPoint; PMID 8043579]
- FNIP1 (Folliculin-interacting protein 1) inhibits HSP90AA1 [SIGNOR; PMID 27353360]
- FNIP2 (Folliculin-interacting protein 2) inhibits HSP90AA1 [SIGNOR; PMID 27353360]
- HECTD1 (E3 ubiquitin-protein ligase HECTD1) inhibits HSP90AA1 [SIGNOR; PMID 22431752]
- KDR (Vascular endothelial growth factor receptor 2) acts on HSP90AA1 [HPRD, PhosphoPoint, Wang; PMID 15247219]
- MAP3K8 (Mitogen-activated protein kinase kinase kinase 8) acts on HSP90AA1 [PhosphoPoint, SPIKE; PMID 17145710]
- MAPK1 (Mitogen-activated protein kinase 1) acts on HSP90AA1 [HPRD, PhosphoPoint; PMID 11748628]
- MAPK12 (Mitogen-activated protein kinase 12) acts on HSP90AA1 [PhosphoSite; PMID 24962213]
- MYC (Myc proto-oncogene protein) activates HSP90AA1 [BioGRID, HPRD, Wang; PMID 12644583]
- PIM1 (Serine/threonine-protein kinase pim-1) acts on HSP90AA1 [HPRD, PhosphoPoint; PMID 11237709]
- PNCK (Calcium/calmodulin-dependent protein kinase type 1B) acts on HSP90AA1 [PhosphoSite, iPTMnet; PMID 21325639]
- WEE1 (Wee1-like protein kinase) acts on HSP90AA1 [PhosphoSite, iPTMnet; PMID 20159553]
- ZAP70 (Tyrosine-protein kinase ZAP-70) activates HSP90AA1 [SPIKE, Wang; PMID 16888650]
- Signalling regulators without a cited paper, each acts on HSP90AA1: ALK [PhosphoPoint]; TTK [PhosphoSite, iPTMnet]
- Signalling regulators without a cited paper, each inhibits HSP90AA1: CDKN1B, IFNG, IRF1, PIF1 [Wang]
- Signalling regulators without a cited paper, each activates (majority of sources) or inhibits HSP90AA1: DUSP1 [Cui2007, Wang]
- Signalling regulators without a cited paper, each activates HSP90AA1: IL2, MAX, UBE3A, VTN [Wang]
- STAT1 (Signal transducer and activator of transcription 1-alpha/beta) represses transcription of HSP90AA1 [ExTRI, PAZAR, TRRUST, DoRothEA confidence A; PMID 10440232, 12940076, 21430289, 9880553]
- MYC (Myc proto-oncogene protein) induces transcription of HSP90AA1 [ExTRI, GEREDB, HOCOMOCO, ReMap, TFactS, DoRothEA confidence C; PMID 11085504, 14724288, 20170530]
- STAT3 (Signal transducer and activator of transcription 3) induces transcription of HSP90AA1 [ExTRI, NTNU.Curated; PMID 10440232, 23228483, 9880553]
- POU4F1 (POU domain, class 4, transcription factor 1) induces transcription of HSP90AA1 [GEREDB, TRRUST, DoRothEA confidence D; PMID 15818685]
- POU4F2 (POU domain, class 4, transcription factor 2) induces transcription of HSP90AA1 [GEREDB, TRRUST, DoRothEA confidence D; PMID 15818685]
- hsa-miR-148b targets the mRNA of HSP90AA1 [miRTarBase; PMID 28337290]
- hsa-miR-491 targets the mRNA of HSP90AA1 [ncRDeathDB; PMID 20015148]
- hsa-miR-550;hsa-miR-550*;hsa-miR-550a* targets the mRNA of HSP90AA1 [miRTarBase; PMID 35352023]
- Small molecules without a cited paper, each acts on HSP90AA1: 31703 [CancerDrugsDB]
- Phosphorylation at Thr5 by PRKDC [HPRD, KEA, PhosphoSite, SIGNOR; PMID 2507541]; ATM [PhosphoSite]
- Phosphorylation at Thr7 by PRKDC [HPRD, KEA, PhosphoSite, SIGNOR, dbPTM, phosphoELM; PMID 2507541]; ATM [PhosphoSite]
- Phosphorylation at Thr36 by CSNK2A1 [PhosphoSite]
- Phosphorylation at Tyr38 by WEE1 [PhosphoSite]
- Phosphorylation at Thr90 by PRKACA [PhosphoSite, SIGNOR; PMID 21919888]
- Phosphorylation at Thr115 by PRKCG [PhosphoSite, SIGNOR; PMID 24117238]; TTK [PhosphoSite]
- Phosphorylation at Thr127 by PRKDC [HPRD, KEA; PMID 2507541]
- Phosphorylation at Thr129 by PRKDC [HPRD, KEA; PMID 2507541]
- Phosphorylation at Tyr197 by SRC [PhosphoSite]
- Phosphorylation at Thr212 by PRKACA [HPRD, PhosphoSite]
- Phosphorylation at Ser231 by CSNK2A1 [HPRD, KEA, SIGNOR; PMID 17287340, 18088087, 18452278, 18510355, 18767875, 19651622, 20068231, 20166139, 2492519, 15822905, 89123325]; CSNK2A2 [KEA; PMID 15822905, 2492519, 89123325]
- Phosphorylation at Thr237 by PRKCG [PhosphoSite]
- Phosphorylation at Ser263 by CSNK2A1 [HPRD, KEA, PhosphoSite, SIGNOR, phosphoELM; PMID 17287340, 18088087, 18212344, 18452278, 18510355, 18669648, 18691976, 18707149, 18767875, 19413330, 19415658, 19651622, 20068231, 20166139, 20187088, 2492519, 15822905, 17081983, 89123325]; CSNK2A2 [KEA; PMID 15822905, 2492519, 89123325]
- Phosphorylation at Ser353 by CSNK2A1 [HPRD, KEA, PhosphoNetworks, PhosphoSite, phosphoELM; PMID 17287340, 18088087, 18452278, 18510355, 18767875, 19651622, 20068231, 20166139, 2492519, 15822905, 89123325]; CSNK2A2 [HPRD, KEA, PhosphoSite, phosphoELM; PMID 15822905, 2492519, 89123325]
- Phosphorylation at Ser385 by CSNK2A1 [HPRD, KEA, PhosphoNetworks, PhosphoSite, phosphoELM; PMID 17287340, 18088087, 18212344, 18452278, 18510355, 18669648, 18691976, 18707149, 18767875, 19413330, 19415658, 19651622, 20068231, 20166139, 20187088, 2492519, 15822905, 89123325]; CSNK2A2 [HPRD, KEA, PhosphoSite, phosphoELM; PMID 15822905, 2492519, 89123325]
- Phosphorylation at Ser391 by PNCK [PhosphoSite]
- Phosphorylation at Thr425 by PRKCG [PhosphoSite, SIGNOR; PMID 24117238]
- Phosphorylation at Ser513 by PNCK [PhosphoSite]
- Phosphorylation at Thr547 by PRKCG [PhosphoSite]
- Phosphorylation at Ser595 by MAPK12 [PhosphoSite]
- Phosphorylation at Thr603 by PRKCG [PhosphoSite, SIGNOR; PMID 24117238]
- Phosphorylation at Thr624 by PNCK [PhosphoSite]
- Phosphorylation at Thr725 by CSNK2A1 [PhosphoSite]; PRKCG [PhosphoSite]; GSK3B [PhosphoSite]; CSNK1A1 [PhosphoSite]
- Phosphorylation at Ser726 by CSNK2A1 [PhosphoSite]; GSK3B [PhosphoSite]; CSNK1A1 [PhosphoSite]
- Phosphorylation at Thr746 by PNCK [PhosphoSite]
- Binding partners, no direction known: AMHR2 [HINT, Lit-BM-17; PMID 33961781, 22939624, 25036637]; APP [HINT, InnateDB, IntAct, SPIKE; PMID 16049941, 32814053, 17145710]; BMAL1 [HPRD, MPPI, SPIKE; PMID 9079689]; BRMS1 [HPRD, SPIKE; PMID 16919237, 17145710]; CALM1 [HPRD, SPIKE; PMID 8486648, 16189514]; CCDC117 [HINT, IntAct, Lit-BM-17; PMID 33961781, 25036637, 19875381]; CDC37 [BioGRID, CancerCellMap, HINT, HPRD, InnateDB, IntAct, Lit-BM-17, Macrophage, NetPath, SPIKE, Wang; PMID 12930845, 14718169, 9685350, 11864612, 12176997, 15647277, 19073599, 21360678, 21871133, 22504172, 26496610, 33961781, 16611982, 25036637, 11413142, 15001580, 19875381, 20159553, 22315411, 22729780, 22939624, 24189400, 24462205, 26804907, 15371334, 17072322, 17145710]; CDC37L1 [HINT, HPRD, Lit-BM-17; PMID 26496610, 33961781, 15850399, 11413142, 19875381, 25036637]; CDH1 [Lit-BM-17, SPIKE; PMID 16212417, 17145710]; CDK15 [HINT, Lit-BM-17; PMID 33961781, 22939624, 25036637, 26186194]; CDK4 [DIP, HINT; PMID 8703009, 16611982, 32707033, 33961781]; CDK9 [HINT, IntAct, Lit-BM-17; PMID 32707033, 33961781, 25036637, 22939624, 23455922, 26186194]; CHORDC1 [HINT, IntAct, Lit-BM-17; PMID 19875381, 23414517, 25036637, 26496610]; CSNK2A1+CSNK2B [SPIKE; PMID 12396231]; DYRK4 [HINT, Lit-BM-17; PMID 32707033, 22939624, 25036637]; EPRS1 [HPRD, Lit-BM-17, SPIKE; PMID 10913161, 16189514]; ESR1 [BioGRID, HINT, HPRD, MPPI; PMID 11911945, 9151675, 9222609, 9115298]; FKBP4 [BioGRID, HINT, IntAct; PMID 22678819, 10642522, 20188096, 21170051, 21360678, 22504172, 33961781, 37945740]; FKBP5 [HINT, HPRD, IntAct; PMID 10642522, 21170051, 21235734, 21360678, 29079741, 34380015, 35271311, 37945740, 9001212, 12538866]; FKBP6 [HPRD, SPIKE; PMID 19001379]; FKBP8 [HINT, InnateDB, IntAct, SPIKE; PMID 17024179, 17379601, 21360678, 35271311]; FYN [HINT, HPRD, IntAct, SPIKE; PMID 16888650, 32707033, 33961781, 32814053]; GNA12 [HINT, HPRD, Lit-BM-17, SPIKE; PMID 11598136, 12117999, 16189514]; HSF1 [BioGRID, HINT, Lit-BM-17; PMID 18599869, 20885985, 26517842, 9222609, 11583998, 12621024, 16278218, 22367781]; HSP90AA1 [BioGRID, CancerCellMap, DIP, HINT, HPRD, IntAct, Lit-BM-17, NetPath; PMID 8289821, 11864612, 21460846, 7588731, 12853476, 15974572, 16202589, 17630989, 18929486, 19519743, 19583220, 19908836, 20662534, 21360678, 21438541, 21612924, 21647436, 21875802, 22192591, 22877636, 23018093, 24332488, 24369839, 26151834, 27933959, 29273709, 30525599, 31501246, 34380015, 34937936, 34937942, 35503206, 36012721, 36373326, 37945740, 38665669, 11779851, 12167617, 12482202, 12504007, 16169070, 25036637, 15843522, 16196101]; HSP90AB1 [HINT, Wang; PMID 21360678, 26496610, 33961781, 35271311]; HSPA1A [HINT, Lit-BM-17; PMID 34937942, 11413142, 12093808, 12853476, 16263121, 19875381, 21360678, 24949977]; HSPA1B [HINT, Lit-BM-17; PMID 12093808, 12853476, 21360678, 24949977, 11413142, 16263121, 19875381]; HSPA4 [Cui2007, HINT, Wang; PMID 21360678, 35271311, 35760815]; HSPA8 [HINT, HPRD, SPIKE; PMID 21360678, 22504172, 9269769, 16189514]
- Binding partners, no direction known: IKBKG [HINT, HPRD, InnateDB, IntAct, Macrophage, NetPath, SPIKE, Wang; PMID 11864612, 14743216, 33961781, 16970925, 17072322, 16189514]; IRF3 [HINT, InnateDB, Lit-BM-17; PMID 16394098, 20628368]; ITGB1BP2 [HINT, InnateDB; PMID 18474241]; JUN [HINT, IntAct, Lit-BM-17, SPIKE; PMID 20195357, 25609649, 20936779]; KEAP1 [HINT, Lit-BM-17; PMID 26517842, 35088844, 24127568]; KSR2 [HINT, IntAct, Lit-BM-17; PMID 27086506, 32707033, 25036637, 22939624]; LCK [DIP, HINT, HPRD, SPIKE; PMID 8043579, 16888650]; LSM1 [HPRD, SPIKE; PMID 15231747, 16189514]; MAPT [BioGRID, HINT; PMID 27254664, 27495389, 30382094, 35760815]; MMP2 [HPRD, SPIKE; PMID 15146192, 17145710]; NDRG1 [HPRD, SPIKE; PMID 17220478, 17145710]; NLRP3 [InnateDB, KEGG, Wang; PMID 17435760]; NOD1 [HINT, InnateDB, Lit-BM-17, SPIKE; PMID 16083881, 17420470, 17435760, 25036637]; NPAS2 [HPRD, MPPI; PMID 9079689]; NR2C2 [CancerCellMap, HPRD; PMID 14743216]; PAK1 [SPIKE; PMID 20936779]; PPID [HINT, HPRD; PMID 10642522, 20188096, 12145316]; PRKCZ [Lit-BM-17, SPIKE; PMID 20936779, 22939624]; PSKH2 [HINT, IntAct, Lit-BM-17; PMID 32707033, 33961781, 25036637, 22939624, 26186194]; RHOBTB2 [BioGRID, Lit-BM-17; PMID 24608665, 26517842]; RPAP3 [DIP, HINT, IntAct, Lit-BM-17; PMID 24794838, 21360678, 30033218, 35271311, 25036637, 19875381]; RPS3A [HPRD, IntAct, Lit-BM-17, SPIKE; PMID 16169070, 25416956, 16263121]; RUNX1T1 [HPRD, SPIKE; PMID 10076566, 16713569]; SGTA [HINT, KEGG, Lit-BM-17, SPIKE; PMID 12482202, 24753260, 16189514]; SMYD3 [HPRD, SPIKE; PMID 15235609, 16189514]; ST13 [HINT, HPRD, SPIKE; PMID 10642522, 22504172, 9452498, 16189514]; STK11 [HINT, IntAct, Lit-BM-17; PMID 14676191, 32707033, 33961781, 25036637, 14668798, 21860411, 22939624]; STUB1 [BioGRID, HINT, HPRD, IntAct, Lit-BM-17, SPIKE; PMID 17324930, 23256568, 11146632, 11557750, 15001357, 15189447, 16275660, 16293251, 16307917, 18818696, 19913553, 20146531, 20618441, 20704274, 21360678, 21454478, 23344957, 26330542, 30911017, 35148989, 36279628, 12574167, 15538384, 16207813, 17317785, 18784277, 19196961, 19875381, 20661446, 21325980, 22824801, 23904609, 15215316, 16189514]; SUGT1 [HINT, InnateDB, KEGG, Lit-BM-17, Wang; PMID 14761955, 16501598, 17466273, 18818696, 22869522, 17435760, 19875381]; TERT [HINT, HPRD, InnateDB, NetPath, Wang; PMID 10197982, 11274138, 12586360, 15843522]
- Binding partners, no direction known: TNFRSF1A [HPRD, NetPath, SPIKE; PMID 7876093, 10744744, 16189514]; TOMM34 [HINT, HPRD, SPIKE; PMID 21360678, 9660753, 16189514]; TSSK6 [BioGRID, HINT, IntAct, Lit-BM-17; PMID 15870294, 32707033, 33961781, 25036637, 22939624]; TUBA1A [HINT, Wang; PMID 21360678, 27291054]; TUBB4B [HINT, Wang; PMID 21360678, 35271311]; TUBG1 [BioGRID, Wang; PMID 10225950]; UNC45A [BioGRID, HINT, Lit-BM-17; PMID 27888470, 18285346, 19875381]; YWHAE [HINT, InnateDB, Wang; PMID 20462248, 31273033]; YWHAZ [HINT, SPIKE; PMID 15161933, 31273033]

Intercellular roles and location: adhesion, cell adhesion, extracellular, intracellular, plasma membrane, receptor, secreted
SIGNOR pathways: Glucocorticoid receptor Signaling
NetPath pathways: Androgen receptor (AR); Fibroblast growth factor-1 (FGF1); Interleukin-2 (IL-2); Interleukin-6 (IL-6); Receptor activator of nuclear factor kappa-B ligand (RANKL); Thymic stromal lymphopoietin (TSLP); Tumor necrosis factor (TNF) alpha